Reduction, Plasma 17beta-estradiol concentrations
Key event 219, AOP-Wiki

Level of organisation: Organ
Organ: blood plasma
Component: object 17beta-estradiol (CHEBI:16469), action decreased
Upstream events: Reduction, 17beta-estradiol synthesis by ovarian granulosa cells; Thyroid hormone synthesis, Decreased; Decrease, dihydrotestosterone (DHT) levels; Decrease, circulating testosterone levels; Inhibition, aromatase activity in plasma
Downstream events: disrupted, ovarian cycle; Reduction, Vitellogenin synthesis in liver; Reduction, Plasma vitellogenin concentrations; Reduction, the ratio of 17beta-estradiol/11-Keto Testosterone in plasma
Taxa (evidence): rat (high), human (high), fathead minnow (high), Fundulus heteroclitus (high), Vertebrates (moderate)
Life stages: Adult (high)
Sex: Unspecific

Part of:
- Aromatase (Cyp19a1) reduction leading to impaired fertility in adult female (AOP 7, as key event)
- Androgen receptor agonism leading to reproductive dysfunction (in repeat-spawning fish) (AOP 23, as key event)
- Aromatase inhibition leading to reproductive dysfunction (AOP 25, as key event)
- Prolyl hydroxylase inhibition leading to reproductive dysfunction via increased HIF1 heterodimer formation (AOP 122, as key event)
- Unknown MIE leading to reproductive dysfunction via increased HIF-1alpha transcription (AOP 123, as key event)
- Aromatase Inhibition leading to Ovulation Inhibition and Decreased Fertility in Female Rats (AOP 153, as key event)
- Inhibition of thyroid peroxidase leading to impaired fertility in fish (AOP 271, as key event)
- Inhibition of 5α-reductase leading to decreased population growth rate via impaired fecundity in female fish (AOP 289, as key event)
- Embryonic Activation of the AHR leading to Reproductive failure, via epigenetic down-regulation of GnRHR (AOP 310, as key event)
- Androgen receptor agonism leading to reproduction dysfunction （in zebrafish） (AOP 496, as key event)
- Aromatase inhibition leads to reproductive toxicity (including growth and developmental toxicity) in adult female zebrafish (AOP 549, as key event)

How it works:
Estradiol synthesized by the gonads is transported to other tissues via blood circulation. The gonads are generally considered to be the primary source of estrogens in systemic circulation.

How it is measured or detected:
Total concentrations of 17β-estradiol in plasma can be measured by radioimmunoassay (e.g., (Jensen et al. 2001)), enzyme-linked immunosorbent assay (available through many commercial vendors), or by analytical chemistry (e.g., LC/MS; Owen et al. 2014). Total steroid hormones are typically extracted from plasma or serum via liquid-liquid or solid phase extraction prior to analysis.
Given that there are numerous genes, like those coding for vertebrate vitellogenins, choriongenins, cyp19a1b, etc. which are known to be regulated by estrogen response elements, targeted qPCR or proteomic analysis of appropriate targets could also be used as an indirect measure of reduced circulating estrogen concentrations. However, further support for the specificity of the individual gene targets for estrogen-dependent regulation should be established in order to support their use.
A line of transgenic zebrafish employing green fluorescence protein under control of estrogen response elements could also be used to provide direct evidence of altered estrogen, with decreased GFP signal in estrogen responsive tissues like liver, ovary, pituitary, and brain indicating a reduction in circulating estrogens (Gorelick and Halpern 2011).

Taxonomic applicability:
Key enzymes needed to synthesize 17β-estradiol first appear in the common ancestor of amphioxus and vertebrates (Baker 2011). Consequently, this key event is applicable to most vertebrates.

References:
- Jensen K, Korte J, Kahl M, Pasha M, Ankley G. 2001. Aspects of basic reproductive biology and endocrinology in the fathead minnow (Pimephales promelas). Comparative Biochemistry and Physiology Part C 128: 127-141.
- Baker ME. 2011. Origin and diversification of steroids: co-evolution of enzymes and nuclear receptors. Molecular and cellular endocrinology 334(1-2): 14-20.
- Owen LJ, Wu FC, Keevil BG. 2014. A rapid direct assay for the routine measurement of oestradiol and oestrone by liquid chromatography tandem mass spectrometry. Ann. Clin. Biochem. 51(pt 3):360-367.
- Gorelick DA, Halpern ME. Visualization of estrogen receptor transcriptional activation in zebrafish. Endocrinology. 2011 Jul;152(7):2690-703. doi: 10.1210/en.2010-1257. Epub 2011 May 3. PubMed PMID: 21540282